Data on one enzyme class from the literature (BRENDA) (part 4 of 4)
Reaction: release of an N-terminal pyroglutamyl group from a polypeptide, the second amino acid generally not being Pro
Natural substrates and products in Sus scrofa: the enzyme appears to play an important role in the activation and inactivation of many N-terminal pyroglutamyl-terminating peptides [Awade 1994]
Source tissue in Sus scrofa: serum [Awade 1994]
Molecular weight in Sus scrofa: 260000 Da [Awade 1994]
pH optimum in Sus scrofa: 6.5-8 [Awade 1994]
Application in Sus scrofa: analysis (application to N-terminal pyroglutamyl unblocking prior to Edman sequential degradation in peptide and protein sequencing) [Awade 1994]
Substrates and products in Crotalus durissus terrificus: L-pyroglutamic acid 2-naphthylamide + H2O -> L-pyroglutamate + 2-naphthylamine [Marinho 2009]
Specific activity in Crotalus durissus terrificus: peptidase activities have seasonal and tissue-specific characteristics, which suggest a relevant role in the reproductive physiology [Marinho 2009]
Source tissue in Crotalus durissus terrificus: semen [Marinho 2009]
Natural substrates and products in Oryctolagus cuniculus: the enzyme appears to play an important role in the activation and inactivation of many N-terminal pyroglutamyl-terminating peptides [Awade 1994]
Source tissue in Oryctolagus cuniculus: brain [Awade 1994]
Molecular weight in Oryctolagus cuniculus: 230000 Da [Awade 1994]
Application in Oryctolagus cuniculus: analysis (application to N-terminal pyroglutamyl unblocking prior to Edman sequential degradation in peptide and protein sequencing) [Awade 1994]
Substrates and products in Staphylococcus delphini: pyroglutamyl-beta-naphthylamide + H2O -> pyroglutamate + beta-naphthylamine [Compton 2017]
Application in Staphylococcus delphini: analysis (the enzyme may be a useful single-test adjunct for distinguishing Staphylococcus aureus from Staphylococcus delphini and other members of the Staphylococcus intermedius group) [Compton 2017]
Natural substrates and products in Enterobacter cloacae: the enzyme appears to play an important role in the activation and inactivation of many N-terminal pyroglutamyl-terminating peptides [Awade 1994]
Molecular weight in Enterobacter cloacae: 74000 Da [Awade 1994]
Application in Enterobacter cloacae: analysis (application to N-terminal pyroglutamyl unblocking prior to Edman sequential degradation in peptide and protein sequencing) [Awade 1994]
Natural substrates and products in Enterococcus faecium: the enzyme appears to play an important role in the activation and inactivation of many N-terminal pyroglutamyl-terminating peptides [Awade 1994]
pH optimum in Enterococcus faecium: 7.6 [Awade 1994]
Application in Enterococcus faecium: analysis (application to N-terminal pyroglutamyl unblocking prior to Edman sequential degradation in peptide and protein sequencing) [Awade 1994]
Crystal structure in Pyrococcus horikoshii: hanging drop vapor diffusion method at 4°C, 1.6 A resolution [Sokabe 2002]
Cloning in Pyrococcus horikoshii: expression in Escherichia coli [Sokabe 2002]
Substrates and products in Enterococcus faecalis / no activity in Staphylococcus aureus / no activity in Staphylococcus pseudintermedius / Staphylococcus pseudintermedius: pyroglutamyl-beta-naphthylamide + H2O -> pyroglutamate + beta-naphthylamine [Compton 2017]
Substrates and products in Clostridioides difficile: L-pyrrolidonyl 2-naphthylamide + H2O -> 5-oxo-L-proline + 2-naphthylamine [Sokol 1991]
Application in Clostridioides difficile: medicine (examination of Peptoclostridium difficile isolates from children with hematological malignancies, diarrhoea and from healthy neonates. All strains from children with hematological malignancies react with the substrate for L-pyrrolidone arylamidase) [Sokol 1991]
Substrates and products in Thermococcus litoralis DSM 5473: ethyl L-pyroglutamate + H2O -> L-pyroglutamate + ethanol [Singleton 2000]; L-pyroglutamyl-beta-naphthylamide + H2O -> L-pyroglutamate + 2-naphthylamine [Singleton 2000]
Inhibitors (-) in Niallia circulans: PCMB [Tsuru 1978]
Natural substrates and products in Pseudomonas fluorescens MFO: pyroglutamate and iron regulate the expression of the enzyme [Le Saux 1997]
Source tissue in Trypanosoma brucei / Trypanosoma brucei gambiense / Trypanosoma brucei rhodesiense: bloodstream form [Morty 2006]
Substrates and products in Enterococcus faecalis ATCC 29212 / no activity in Staphylococcus aureus ATCC 25923 / no activity in Staphylococcus pseudintermedius LMG 22219T / Staphylococcus delphini 49-046 / Staphylococcus delphini 52-006 / Staphylococcus delphini 53-033 / Staphylococcus delphini 56-021 / Staphylococcus delphini 56-039 / Staphylococcus delphini 62-031 / Staphylococcus delphini MI 09-2894 / Staphylococcus delphini MI 09-8445 / Staphylococcus delphini MI 16-1129 / Staphylococcus delphini VPP 12 D / Staphylococcus pseudintermedius LMG 22219T: pyroglutamyl-beta-naphthylamide + H2O -> pyroglutamate + beta-naphthylamine [Compton 2017]

Enzyme: EC 3.4.19.3: pyroglutamyl-peptidase I.
Protein in Sus scrofa: studied in [Awade 1994]
Protein in Crotalus durissus terrificus: studied in [Marinho 2009]
Names used in Crotalus durissus terrificus: PAP-I [Marinho 2009]; pyroglutamyl-peptidase 1 [Marinho 2009]
Protein in Oryctolagus cuniculus: studied in [Awade 1994]
Protein in Staphylococcus delphini: studied in [Compton 2017]
Names used in Staphylococcus delphini: PYR [Compton 2017]; pyrrolidonyl arylamidase [Compton 2017]
Protein in Enterobacter cloacae: studied in [Awade 1994]
Protein in Enterococcus faecium: studied in [Awade 1994]
Protein in Pyrococcus horikoshii: pcp (O58321) [Sokabe 2002]
Names used in Pyrococcus horikoshii: pyrrolidone-carboxylate peptidase [Sokabe 2002]
Protein in Enterococcus faecalis / no activity in Staphylococcus aureus / no activity in Staphylococcus pseudintermedius / Staphylococcus pseudintermedius: studied in [Compton 2017]
Names used in Enterococcus faecalis / no activity in Staphylococcus aureus / no activity in Staphylococcus pseudintermedius / Staphylococcus pseudintermedius: PYR [Compton 2017]; pyrrolidonyl arylamidase [Compton 2017]
Protein in Clostridioides difficile: studied in [Sokol 1991]
Protein in Thermococcus litoralis DSM 5473: pcp (O07883) [Singleton 2000]
Protein in Niallia circulans: studied in [Tsuru 1978]
Protein in Pseudomonas fluorescens MFO: studied in [Le Saux 1997]
Protein in Trypanosoma brucei / Trypanosoma brucei gambiense / Trypanosoma brucei rhodesiense: studied in [Morty 2006]
Protein in Enterococcus faecalis ATCC 29212 / no activity in Staphylococcus aureus ATCC 25923 / no activity in Staphylococcus pseudintermedius LMG 22219T / Staphylococcus delphini 49-046 / Staphylococcus delphini 52-006 / Staphylococcus delphini 53-033 / Staphylococcus delphini 56-021 / Staphylococcus delphini 56-039 / Staphylococcus delphini 62-031 / Staphylococcus delphini MI 09-2894 / Staphylococcus delphini MI 09-8445 / Staphylococcus delphini MI 16-1129 / Staphylococcus delphini VPP 12 D / Staphylococcus pseudintermedius LMG 22219T: studied in [Compton 2017]
Protein in Micrococcus luteus / Paenibacillus polymyxa / Pimelobacter simplex / Priestia megaterium / Proteus vulgaris / Pseudomonas aeruginosa: studied in [Tsuru 1978]
Protein in Pyrococcus horikoshii OT-3: pcp (O58321) [Sokabe 2002]

References:
[Tsuru 1978] Tsuru, D.; Fujiwara, K.; Kado, K. Purification and characterization of L-pyrrolidonecarboxylate peptidase from Bacillus amyloliquefaciens (1978), J. Biochem., 84, 467-476.
[Awade 1994] Awade, A.C.; Cleuziat, P.; Gonzales, T.; Robert-Baudouy, J. Pyrrolidone carboxyl peptidase (Pcp): An enzyme that removes pyroglutamic acid (pGlu) from pGlu peptides and pGlu-proteins (1994), Proteins Struct. Funct. Genet., 20, 34-51.
[Le Saux 1997] Le Saux, O.; Robert-Baudouy, J. Pyroglutamic acid and iron regulate the expression of the pcp gene in Pseudomonas fluorescens MFO (1997), FEMS Microbiol. Lett., 155, 209-215.
[Morty 2006] Morty, R.E.; Bulau, P.; Pelle, R.; Wilk, S.; Abe, K. Pyroglutamyl peptidase type I from Trypanosoma brucei: a new virulence factor from African trypanosomes that de-blocks regulatory peptides in the plasma of infected hosts (2006), Biochem. J., 394, 635-645.
[Marinho 2009] Marinho, C.; SM, A.; Yamasaki, S.; Silveira, P. Seasonal variation of peptidase activities in the reproductive tract of Crotalus durissus terrificus (2009), Gen. Comp. Endocrinol., 160, 84-92.
[Sokabe 2002] Sokabe, M.; Kawamura, T.; Sakai, N.; Yao, M.; Watanabe, N.; Tanaka, I. The X-ray crystal structure of pyrrolidone-carboxylate peptidase from hyperthermophilic archaea Pyrococcus horikoshii (2002), J. Struct. Funct. Genomics, 2, 145-154.
[Sokol 1991] Sokol, B.; Hofstad, T. Enzyme profiles of Clostridium difficile strains isolated from children (1991), Cytobios, 66, 35-40.
[Singleton 2000] Singleton, M.R.; Taylor, S.J.; Parrat, J.S.; Littlechild, J.A. Cloning, expression, and characterization of pyrrolidone carboxyl peptidase from the archaeon Thermococcus litoralis (2000), Extremophiles, 4, 297-303.
[Compton 2017] Compton, S.; Kania, S.; Robertson, A.; Lawhon, S.; Jenkins, S.; Westblade, L.; Bemis, D. Evaluation of pyrrolidonyl arylamidase activity in Staphylococcus delphini (2017), J. Clin. Microbiol., 55, 859-864 .